O-Antigen Building Blocks Biosynthesis (SMP0002101, PW002089)

Organism: Escherichia coli
Category: Metabolite Pathway / Metabolic

Summary
Lipopolysaccharide (LPS) is a major component of outer membrane which is consisted of lipid A-core (oligosaccharide) on both inner and outer region and O-antigen (known as distal repeating unit with four sugars: N-acetylglucosamine, glucose, rhamnose and galactose). O-antigen is part of three domains of LPS, which is attached to lipid A-core; however, O-antigen and lipid A-core are synthesized separately. In this pathway, synthesis of three of O-antigen sugars is demonstrated. UDP-α-D-galactose is converted to UDP-D-Galacto-1,4-furanose by facilitation of UDP-galactopyranose mutase. dTTP glucose-1-phosphate is derivatized to dTDP-rhamnose. Fructose-6-phosphate gains an amino group, incorporates an acetate moiety and then acquires a nucleoside diphosphate resulting in UDP-N-acetyl-D-glucosamine.

Reactions and transport
1. UDP-α-D-galactose <=> UDP-D-Galacto-1,4-furanose; enzyme: UDP-galactopyranose mutase (glf); EC 5.4.99.9
2. Thymidine 5'-triphosphate + Hydrogen Ion + α-D-Glucose 1-phosphate => dTDP-D-glucose + diphosphate; enzyme: dTDP-glucose pyrophosphorylase (rfbA); EC 2.7.7.24
3. dTDP-D-glucose => Water + dTDP-4-dehydro-6-deoxy-D-glucose; enzyme: dTDP-glucose 4,6-dehydratase (rfbB)
4. dTDP-4-dehydro-6-deoxy-D-glucose => dTDP-4-dehydro-β-L-rhamnose; enzyme: dTDP-4-dehydrorhamnose 3,5-epimerase (rfbC); EC 5.1.3.13
5. NADH + dTDP-4-dehydro-β-L-rhamnose + Hydrogen Ion => NADP + TDP-Rhamnose; enzyme: dTDP-4-dehydrorhamnose reductase (rfbD)
6. dTDP-4-dehydro-β-L-rhamnose + Hydrogen Ion + NADPH => dTDP-6-deoxy-L-mannose + NADP; enzyme: dTDP-4-dehydrorhamnose reductase (rfbD)
7. β-D-Glucose 6-phosphate <=> β-D-fructofuranose 6-phosphate; enzyme: phosphoglucose isomerase (pgi)
8. β-D-fructofuranose 6-phosphate + L-Glutamine <=> L-Glutamic acid + D-glucosamine 6-phosphate; enzyme: D-fructose-6-phosphate aminotransferase (glmS)
9. D-glucosamine 6-phosphate <=> Glucosamine-1P; enzyme: Phosphoglucosamine mutase (glmM)
10. Acetyl-CoA + Glucosamine-1P => N-Acetyl-glucosamine 1-phosphate + Coenzyme A + Hydrogen Ion; enzyme: fused N-acetylglucosamine-1-phosphate uridyltransferase and glucosamine-1-phosphate acetyltransferase (glmU); EC 2.7.7.23
11. N-Acetyl-glucosamine 1-phosphate + Hydrogen Ion + Uridine triphosphate => Uridine diphosphate-N-acetylglucosamine + diphosphate; enzyme: fused N-acetylglucosamine-1-phosphate uridyltransferase and glucosamine-1-phosphate acetyltransferase (glmU)

Linked pathways
Galactose Metabolism (SMP0000841) via α-D-Glucose 1-phosphate; Lipopolysaccharide Biosynthesis (SMP0000851) via Uridine diphosphate-N-acetylglucosamine; Galactose Degradation/Leloir Pathway (SMP0000903) via UDP-α-D-galactose; Amino Sugar and Nucleotide Sugar Metabolism III (SMP0000914) via β-D-Glucose 6-phosphate

Proteins
Bifunctional protein glmU (glmU, P0ACC7); UDP-galactopyranose mutase (glf, P37747); dTDP-4-dehydrorhamnose 3,5-epimerase (rfbC, P37745); dTDP-4-dehydrorhamnose reductase (rfbD, P37760); Glucosamine--fructose-6-phosphate aminotransferase [isomerizing] (glmS, P17169); Glucose-6-phosphate isomerase (pgi, P0A6T1); Phosphoglucosamine mutase (glmM, P31120); dTDP-glucose pyrophosphorylase (rfbA, P37744); dTDP-glucose 4,6-dehydratase (rfbB, P55293)

Metabolites
Acetyl-CoA; Coenzyme A; D-glucosamine 6-phosphate; Glucosamine-1P; Hydrogen Ion; L-Glutamic acid; L-Glutamine; N-Acetyl-glucosamine 1-phosphate; NADH; NADP; NADPH; TDP-Rhamnose; Thymidine 5'-triphosphate; UDP-D-Galacto-1,4-furanose; UDP-α-D-galactose; Uridine diphosphate-N-acetylglucosamine; Uridine triphosphate; Water; dTDP-4-dehydro-6-deoxy-D-glucose; dTDP-4-dehydro-β-L-rhamnose; dTDP-6-deoxy-L-mannose; dTDP-D-glucose; diphosphate; α-D-Glucose 1-phosphate; β-D-Glucose 6-phosphate; β-D-fructofuranose 6-phosphate

References
PMID 7512872, PMID 8576037, PMID 11448178, PMID 11573090, PMID 7517391, PMID 9097040, PMID 9278503, PMID 7559340, PMID 7517390, PMID 14511906, PMID 2549364, PMID 1593646, PMID 6395859, PMID 18334534, PMID 7686882, PMID 8244950, PMID 16738553, PMID 8407787, PMID 8083170